beta-D-Gal-(1->4)-beta-D-GlcNAc-(1->3)-{beta-D-Gal-(1->4)-[alpha-L-Fuc-(1->3)]-alpha-D-GlcNAc-(1->2)}2-[alpha-D,D-Hep-(1->3)]3-alpha-D-Glu-(1->3)-[alpha-D-Glu-(1->6)]3-alpha-D,D-Hep-(1->3)-beta-L-Fuc-(1->3)-alpha-D-GlcNAc-diphospho-ditrans,octacis-undecaprenol (cpd47237) in ModelSEED biochemistry

formula C175H290N4O98P2, charge -2, mass 4080.132; SMILES CC(=O)N[C@H]1[C@H](O[C@H]2[C@@H](O)[C@@H](CO)O[C@@H](O[C@H]3[C@H](O[C@@H]4O[C@@H](C)[C@@H](O)[C@@H](O)[C@@H]4O)[C@@H](NC(C)=O)[C@@H](O[C@H]4[C@H](O[C@H]5[C@H](O[C@@H]6O[C@@H](C)[C@@H](O)[C@@H](O)[C@@H]6O)[C@@H](NC(C)=O)[C@@H](O[C@@H]6[C@@H](O[C@@H]7[C@H](O)[C@@H](O[C@@H]8[C@H](O)[C@@H](O[C@@H]9[C@@H](O)[C@@H](O[C@@H]%10[C@@H](O)[C@@H](OC[C@H]%11O[C@H](OC[C@H]%12O[C@H](O[C@H](CO)[C@H]%13O[C@H](O[C@H]%14[C@H](O)[C@@H](O[C@H]%15[C@H](O)[C@@H](CO)O[C@H](OP(=O)([O-])OP(=O)([O-])OC/C=C(/C)CC/C=C(/C)CC/C=C(/C)CC/C=C(/C)CC/C=C(/C)CC/C=C(/C)CC/C=C(/C)CC/C=C(/C)CC/C=C(\C)CC/C=C(\C)CCC=C(C)C)[C@@H]%15NC(C)=O)O[C@@H](C)[C@H]%14O)[C@@H](O)[C@@H](O)[C@@H]%13O)[C@H](O)[C@@H](O)[C@@H]%12O)[C@H](O)[C@@H](O)[C@@H]%11O)O[C@H](CO)[C@H]%10O)O[C@H](CO)[C@H]9O)O[C@H]([C@H](O)CO)[C@H]8O)O[C@H]([C@H](O)CO)[C@H]7O)O[C@H]([C@H](O)CO)[C@@H](O)[C@@H]6O)O[C@@H]5CO)O[C@H](CO)[C@H](O)[C@@H]4O)O[C@@H]3CO)[C@@H]2O)O[C@H](CO)[C@@H](O[C@@H]2O[C@H](CO)[C@H](O)[C@H](O)[C@H]2O)[C@@H]1O; InChIKey LSEGCMWDTQIDPP-IPKXDSFOSA-L

MetaCyc CPD2DNV-39

Formed in:
- UDP-D-galactopyranose + beta-D-GlcNAc-(1->3)-{beta-D-Gal-(1->4)-[alpha-L-Fuc-(1->3)]-alpha-D-GlcNAc-(1->2)}2-[alpha-D,D-Hep-(1->3)]3-alpha-D-Glu-(1->3)-[alpha-D-Glu-(1->6)]3-alpha-D,D-Hep-(1->3)-beta-L-Fuc-(1->3)-alpha-D-GlcNAc-diphospho-ditrans,octacis-undecaprenol <=> UDP + H+ + beta-D-Gal-(1->4)-beta-D-GlcNAc-(1->3)-{beta-D-Gal-(1->4)-[alpha-L-Fuc-(1->3)]-alpha-D-GlcNAc-(1->2)}2-[alpha-D,D-Hep-(1->3)]3-alpha-D-Glu-(1->3)-[alpha-D-Glu-(1->6)]3-alpha-D,D-Hep-(1->3)-beta-L-Fuc-(1->3)-alpha-D-GlcNAc-diphospho-ditrans,octacis-undecaprenol (rxn59836)
Consumed in:
- GDP-beta-L-fucose + beta-D-Gal-(1->4)-beta-D-GlcNAc-(1->3)-{beta-D-Gal-(1->4)-[alpha-L-Fuc-(1->3)]-alpha-D-GlcNAc-(1->2)}2-[alpha-D,D-Hep-(1->3)]3-alpha-D-Glu-(1->3)-[alpha-D-Glu-(1->6)]3-alpha-D,D-Hep-(1->3)-beta-L-Fuc-(1->3)-alpha-D-GlcNAc-diphospho-ditrans,octacis-undecaprenol <=> GDP + H+ + beta-D-Gal-(1->4)-[alpha-L-Fuc-(1->3)]-beta-D-GlcNAc-(1->3)-{beta-D-Gal-(1->4)-[alpha-L-Fuc-(1->3)]-alpha-D-GlcNAc-(1->2)}2-[alpha-D,D-Hep-(1->3)]3-alpha-D-Glu-(1->3)-[alpha-D-Glu-(1->6)]3-alpha-D,D-Hep-(1->3)-beta-L-Fuc-(1->3)-alpha-D-GlcNAc-diphospho-ditrans,octacis-undecaprenol (rxn60601)